NFKBIL1: pathway-derived functional interactions
Reactome functional interaction network. Organism: Homo sapiens.

NFKBIL1 is acted on by [expression control] RAD21.